P-TEFb-7SKRNA-HEXIM1 complex
Homo sapiens, CORUM

7SK RNA is required for HEXIM1 to associate with P-TEFb complex. This allowes HEXIM1 to inhibit transcription. P-TEFb dissociates from HEXIM1 and 7SK in cells undergoing stress response, increasing the level of active P-TEFb for stress-induced transcription. (PMID: 14580347)

Functions: nucleus; DNA-templated transcription elongation; regulation of DNA-templated transcription; regulation of RNA biosynthetic process
Cell line: HeLa cells
Purification: anti tag coimmunoprecipitation; molecular sieving
Reference: PMID 12832472

Subunits (3):
- CCNT1 (cyclin T1): Cyclin-T1
- CDK9 (cyclin dependent kinase 9): Cyclin-dependent kinase 9
- HEXIM1 (HEXIM P-TEFb complex subunit 1): Protein HEXIM1
